Regulator: ODAM (odontogenic, ameloblast associated)
Species: Homo sapiens
Database: CollecTRI2
Regulator class: other regulator or complex
Content: signed links from curated resources and from text mining of abstracts (ExTRI2); counts in brackets are statements of an increase or a decrease

Activated targets (2):
- CDH1 (cadherin 1): GOA
- ROCK1 (Rho associated coiled-coil containing protein kinase 1): GOA
